Ddx47: innate immunity interactions
Curated in InnateDB. Organism: Mus musculus.

Complex of 12 interactors (physical association). pull down, B cell, B-lymphoma cell line, PMID 21186367